Pterine Biosynthesis (SMP0000005, PW000140)

Organism: Homo sapiens
Category: Metabolite Pathway / Metabolic

Summary:
Folates are very important cofactors that provide support for many biosynthetic reactions. The reactions depicted in this pathway include reactions that are paired with transports, within the cell, travelling intracellularly, which allows folate to be absorbed by cells, as well as the synthesis of pterines, which are used in folate synthesis. Two branches are depicted: Pterin synthesis and Folate biosynthesis. In pterin synthesis, GTP is the precursor for pterin biosynthesis. In the first reaction, GTP cyclohydrolase acts to create formamidopyrimidine nucleoside triphosphate from guanosine triphosphate, which is provided from the purine metabolism pathway. Formamidopyrimidine nucleoside triphosphate then uses GTP cyclohydrolase again to create 2,5-diaminopyrimidine nucleoside triphosphate. GTP cyclohydrolase then works with 2,5-diaminopyrimidine nucleoside triphosphate to produce 2,3-diamino-6-(5’-triphosphoryl-3’,4’-trihydroxy-2’-oxopentyl)-amino-4-oxopyrimidine, which is then converted by GTP cyclohydrolase to dihydroneopterin triphosphate. Dihydroneopterin is then transported to the mitochondria and subsequently catalyzed into dyspropterin, which then exits the mitochondria to continue pterin biosynthesis. Once having been transported from the mitochondria, dyspropterin uses sepiapterin reductase, aldose reductase and carbonyl reductase [NADPH] 1 to create 6-lactoyltetrahydropterin. This compound then undergoes 2 reactions, the first being sepiapterin reductase converting 6-lactoyltetrahydropterin into tetrahydrobiopterin, the second being 6-lactoyltetrahydropterin being converted to sepiapterin. Both branches of pterin reactions then respectively end in the creation of neopterin and dihydrobiopterin.

Reactions:
1. Guanosine triphosphate + Water => Formic acid + Formamidopyrimidine nucleoside triphosphate; catalyst: GTP cyclohydrolase (GCH1, GCHFR); EC 3.5.4.16; in Cytosol
2. Formamidopyrimidine nucleoside triphosphate + Water => Formic acid + 2,5-Diaminopyrimidine nucleoside triphosphate; catalyst: GTP cyclohydrolase (GCH1, GCHFR); EC 3.5.4.16; in Cytosol
3. 2,5-Diaminopyrimidine nucleoside triphosphate => 2,5-Diamino-6-(5'-triphosphoryl-3',4'-trihydroxy-2'-oxopentyl)-amino-4-oxopyrimidine; catalyst: GTP cyclohydrolase (GCH1, GCHFR); EC 3.5.4.16; in Cytosol
4. 2,5-Diamino-6-(5'-triphosphoryl-3',4'-trihydroxy-2'-oxopentyl)-amino-4-oxopyrimidine => Dihydroneopterin triphosphate + Water; catalyst: GTP cyclohydrolase (GCH1, GCHFR); EC 3.5.4.16; in Cytosol
5. Transport: Dihydroneopterin triphosphate [Mitochondrial Matrix] => Dihydroneopterin triphosphate [Cytoplasm]
6. Dihydroneopterin triphosphate => Dyspropterin + PPPi; catalyst: 6-pyruvoyl tetrahydrobiopterin synthase (PTS); EC 4.2.3.12; in Cytosol
7. Transport: Dyspropterin [Cytoplasm] => Dyspropterin [Mitochondrial Matrix]
8. Dyspropterin + NADP => 6-Lactoyltetrahydropterin + NADPH; catalyst: Aldose reductase (AKR1B1); EC 1.1.1.21; in Cytosol
9. NAD + 6-Lactoyltetrahydropterin <=> 1-hydroxy-2-Oxopropyl tetrahydropterin + NADH; catalyst: Sepiapterin reductase (SPR); EC 1.1.1.153; in Cytosol
10. 6-Lactoyltetrahydropterin + NADP => Tetrahydrobiopterin + NADPH; catalyst: Sepiapterin reductase (SPR); EC 1.1.1.153; in Cytosol
11. NADP + Tetrahydrobiopterin + Water => 7,8-Dihydroneopterin + NADPH; catalyst: Dihydrofolate reductase (DHFR); EC 1.5.1.3; in Cytosol
12. 7,8-Dihydroneopterin => Neopterin; in Cytosol
13. 7,8-Dihydroneopterin + NADPH => NADP + Sepiapterin; catalyst: Carbonyl reductase [NADPH] 1 (CBR1); in Cytosol
14. 7,8-Dihydroneopterin + NADP => NADPH + Sepiapterin; catalyst: Sepiapterin reductase (SPR); EC 1.1.1.153; in Cytosol
15. NADP + Tetrahydrobiopterin => Dihydrobiopterin + NADPH; catalyst: Dihydropteridine reductase (QDPR); EC 1.5.1.34; in Cytosol
16. 6-Lactoyltetrahydropterin => Sepiapterin; in Cytosol
17. Dyspropterin + NADP => 6-Lactoyltetrahydropterin + NADPH; catalyst: Carbonyl reductase [NADPH] 1 (CBR1); in Cytosol
18. Dyspropterin + NADP => 1-hydroxy-2-Oxopropyl tetrahydropterin + NADPH; catalyst: Sepiapterin reductase (SPR); EC 1.1.1.153; in Cytosol
19. Dyspropterin + NADP => 6-Lactoyltetrahydropterin + NADPH; catalyst: Sepiapterin reductase (SPR); EC 1.1.1.153; in Cytosol

Linked pathways:
Purine Metabolism (SMP0000050) via Guanosine triphosphate

Proteins:
Dihydrofolate reductase (DHFR, P00374); GTP cyclohydrolase 1 feedback regulatory protein (GCHFR, P30047); Sepiapterin reductase (SPR, P35270); 6-pyruvoyl tetrahydrobiopterin synthase (PTS, Q03393); Carbonyl reductase [NADPH] 1 (CBR1, P16152); Dihydropteridine reductase (QDPR, P09417); Aldose reductase (AKR1B1, P15121); GTP cyclohydrolase 1 (GCH1, P30793)

Metabolites:
1-hydroxy-2-Oxopropyl tetrahydropterin; 2,5-Diamino-6-(5'-triphosphoryl-3',4'-trihydroxy-2'-oxopentyl)-amino-4-oxopyrimidine; 2,5-Diaminopyrimidine nucleoside triphosphate; 6-Lactoyltetrahydropterin; 7,8-Dihydroneopterin; Dihydrobiopterin; Dihydroneopterin triphosphate; Dyspropterin; Formamidopyrimidine nucleoside triphosphate; Formic acid; Guanosine triphosphate; NAD; NADH; NADP; NADPH; Neopterin; PPPi; Sepiapterin; Tetrahydrobiopterin; Water

References:
PMID 10727395, PMID 19234759, PMID 21550412, PMID 16338639, PMID 1520321, PMID 8068008, PMID 14702039, PMID 16572171